Targeting hypoxia signalling for the treatment of ischaemic and inflammatory diseases
Targeting hypoxia signalling for the treatment of ischaemic and inflammatory diseases. Holger K. Eltzschig, et al. Nat Rev Drug Discov. ;13(11):852-869. PMC4259899, F2

Inflammatory bowel disease is a result of intestinal inflammation, in which profound changes in metabolic supply and demand lead to an imbalance in oxygen supply. This imbalance causes severe hypoxia of the inflamed mucosa. Mucosal hypoxia during intestinal inflammation can be visualized using nitroimidazole compounds that stain hypoxic tissues,. Infiltrating polymorphonuclear neutrophils (PMNs) contribute to tissue hypoxia of the inflamed intestinal mucosa by localized oxygen depletion and concomitant stabilization of hypoxia-inducible factor (HIF), thereby contributing to the resolution of inflammation. Inflammatory hypoxia causes the activation of hypoxia-elicited gene programmes. Coordinated gene programmes result in the increased production and signalling of extracellular adenosine. This gene programme is under the control of SP1-dependent induction of CD39, HIF-dependent induction of CD73 and the adenosine A2A and A2B receptors. These transcriptional changes lead to an increased turnover rate of the extracellular nucleotides ATP and ADP to AMP (via CD39) and subsequently via CD73 to adenosine. This pathway provides robust protection during intestinal inflammation. Importantly, orally available inhibitors of prolyl hydroxylases (PHDs) are available for the treatment of patients and are effective in increasing erythropoietin responses. Such compounds can promote intestinal protection from inflammation via enhancing extracellular adenosine production and signalling through adenosine receptors.

Possible Homo sapiens genes, matched automatically to the figure's text: HIF3A, HIF1A, ARNT, EPAS1, ARNT2, WDTC1, ENTPD1, NT5E, MFAP1
